Glutathione S-transferase Mu 5 (GSTM5, UniProt P46439)

Organism: Homo sapiens
EC: 2.5.1.18
Copies in the complex: 2

Reactions catalysed
Aldophosphamide + Glutathione => 4-Glutathionyl cyclophosphamide + Water

Function
Conjugation of reduced glutathione to a wide number of exogenous and endogenous hydrophobic electrophiles.